Wdr83 (MGI:MGI:1915086)
Organism: Mus musculus
Type: Gene Ontology causal activity model

Annotated activities:
- Wdr83 has no recorded molecular function [no data found: GO_REF:0000015]
- Wdr83 acts causally upstream of or within inflammatory response to wounding [mutant phenotype: PMID 29402223]
- Wdr83 acts causally upstream of or within regulation of canonical NF-kappaB signal transduction [mutant phenotype: PMID 29402223]
- Wdr83 acts causally upstream of or within inflammatory response to wounding (occurs in metanephros) [mutant phenotype: PMID 25550320]
- Wdr83 acts causally upstream of or within response to lipopolysaccharide [mutant phenotype: PMID 29402223]
- Wdr83 acts causally upstream of or within placenta blood vessel development [mutant phenotype: PMID 37509073]
- Wdr83 acts causally upstream of or within neural tube closure [mutant phenotype: PMID 37509073]
- Wdr83 acts causally upstream of or within response to wounding [mutant phenotype: PMID 29402223]
- Wdr83 acts causally upstream of or within response to hypoxia [mutant phenotype: PMID 25550320]
- Wdr83 acts causally upstream of or within tumor necrosis factor production [mutant phenotype: PMID 29402223]
- Wdr83 acts causally upstream of or within interleukin-6 production [mutant phenotype: PMID 29402223]
Other statements:
- Wdr83 (located in cytoplasm (part of podocyte)) [direct assay: PMID 24030251]
- Wdr83 (located in nucleus (part of podocyte)) [direct assay: PMID 24030251]